Summary of the mechanism of several important drug candidates for anti-cancer metabolism therapies
Cancer metabolic reprogramming: importance, main features, and potentials for precise targeted anti-cancer therapies. Liem Minh Phan, et al. Cancer Biol Med. 2014 Mar;11(1):1-19. PMC3969803, F3

Summary of the mechanism of several important drug candidates for anti-cancer metabolism therapies. Phloretin inhibits the import of glucose, a major source of nutrient for cancer cells. 2DG, 3BrPA, and Lonidamine inhibit HK2, a rate-limiting step of glycolytic pathway. 3PO blocks PFK1 activation by inhibiting PFKFB3 (PFK2). FX11 selectively inhibits LDHA, a major metabolic enzyme of cancer. BPTES and 968 suppress the function of GLS1. GLS1 is a glutaminolytic enzyme that is highly and selectively upregulated in cancer. DCA inactivates PDH kinase (PDK), thereby increasing PDH activity and enhances the conversion of pyruvate to acetyl-CoA and decreases cancer glycolysis. Metformin blocks energy production of cancer cells by inhibiting mitochondrial complex I, suppresses lipid and protein synthesis, modulates glycolysis. At the organism level, by lowering blood glucose concentration, metformin decreases glucose supply, as well as insulin and insulin-like growth factor signaling availability for tumor cells. MCT inhibitors impair the metabolic lactate-based symbiosis of cancer cells. Many other anti-cancer metabolism compounds are under development. Targeting cancer metabolism is a very promising direction for anti-cancer therapies. It is expected that inhibitors of tumor metabolism will play an important role in clinical oncology within five or ten years. These medications could be used alone or in combination with other current anti-cancer therapies to increase efficacy. Abbreviations: 2DG, 2-deoxyglucose; 3BrPA, 3-bromopyruvate; HK2, hexokinase 2; PFK1, phosphofructose kinase 1; LDHA, lactate dehydrogenase A; GLS1, glutaminase 1; DCA, dicholoroacetate; PDH, pyruvate dehydrogenase; PDK, pyruvate dehydrogenase kinase; MCT, monocarboxylic acid transporter.

Candidate Homo sapiens genes, from OCR of the figure and alias matching: HK2, FASN, ACLY, SCD, LDHA, UCP2, UCP3
